TFEB: pathway-derived functional interactions
Reactome functional interaction network. Organism: Homo sapiens.

TFEB is acted on by [expression control] CTBP2, MAX, NRF1, PAX5.
TFEB is functionally linked, without direction, to [same complex, shared input] MITF.
TFEB is functionally linked, without direction, to [same reaction] BMAL1, CLOCK, CREBBP, KMT2A.